The Odorant Binding Protein (OBP) Family (TC 9.B.432)

Transporter Classification Database family. Class 9: Incompletely Characterized Transport Systems; subclass 9.B: Putative transport proteins.

The Odorant Binding Protein (OBP) Family The proteins of this family are usually of ~140 aas or larger (up to ~300 aas) and have an N-terminal TMS and possibly one of two more failly hydrophilic TMSs nearer the C-terminus of the proteins. These proteins bind ordorant molecules and serve as receptors, allowing a response to the odorant (Rihani et al. 2021). The survival of insects depends on their ability to detect molecules present in their environment. Odorant-binding proteins (OBPs) form a family of proteins involved in chemoreception. While OBPs were initially found in olfactory appendages, these proteins have been discovered in other chemosensory and non-chemosensory organs. OBPs can bind, solubilize and transport hydrophobic stimuli to chemoreceptors across the aqueous sensilla lymph. In addition to this broadly accepted 'transporter role', OBPs can buffer sudden changes in odorant levels and are involved in hygro-reception. The physiological roles of OBPs expressed in other body tissues, such as mouthparts, pheromone glands, reproductive organs, digestive tract and venom glands, remain to be investigated. A review by Rihani et al. 2021 provides a panorama on the varied structural aspects, binding properties, tissue expression and functional roles of insect OBPs.